Silybin (part 1 of 2)
Homo sapiens, Comparative Toxicogenomics Database, MeSH D000077385

Silybin results in decreased expression of protein:
- CCNA1, CCNB1, CCND1, CCND3, CCNE1, CDC25A, CDC25B, CDC25C, CDK1, CDK2, CDK4, SKP2 (PMID 18435416)
- BCL2, HK2, SLC2A1, SLC2A4 (PMID 34053323)
- AMACR, FASN, HMGCR (PMID 25294820)
- MYC (PMID 27746612)

Silybin results in increased expression of protein:
- EGR1, GDF15 (PMID 24440808)
- ABCA1 (PMID 26729088)
- CDKN1B (PMID 18435416)
- PARP1 (PMID 27402681)
- PPARG (PMID 27746612)
- TP53 (PMID 16777994)

Silybin results in increased phosphorylation of protein:
- CHEK2, H2AX, MAPK8, MAPK9, TP53 (PMID 16777994)
- ACACA (PMID 25294820)
- VASP (PMID 29439388)

Silybin results in decreased activity of protein:
- CYP2C9, CYP3A4 (PMID 15155549)
- AKR1C3 (PMID 19007764)
- CYP2C8 (PMID 28457856)
- MMP9 (PMID 21969006)

Silybin results in increased expression of mRNA:
- CASP3, MMP2 (PMID 21969006)
- GDF15 (PMID 24440808)
- MOD2 (PMID 16442130)
- NR1I2 (PMID 29933105)

Silybin results in decreased expression of mRNA:
- BCL2, CA9, MMP9, PLAU (PMID 21969006)

Silybin results in increased cleavage of protein:
- BID, CDKN1A (PMID 16777994)
- PARP1 (PMID 24440808)

Silybin results in decreased phosphorylation of protein:
- ACLY (PMID 25294820)

Silybin affects the localization of protein modified form:
- BID (PMID 16777994)

Silybin results in increased activity of protein:
- CASP3 (PMID 21969006)

Silybin results in increased expression of:
- TNFRSF10B (PMID 19939880)

Silybin affects the localization of protein:
- TP53 (PMID 16777994)

Interactions in context:
- Silybin inhibits the reaction [ABCB1 protein results in decreased uptake of Daunorubicin] (PMID 34217736)
- Silybin promotes the reaction [Elacridar inhibits the reaction [ABCB1 protein results in decreased uptake of Daunorubicin]] (PMID 34217736)
- Silybin results in increased phosphorylation of and results in increased activity of ATM protein (PMID 16777994)
- Silybin inhibits the reaction [Acetaldehyde results in increased expression of BAX protein] (PMID 35158046)
- Silybin inhibits the reaction [Ethanol results in increased expression of BAX protein] (PMID 35158046)
- Silybin inhibits the reaction [Mitomycin affects the localization of BAX protein] (PMID 19834285)
- Silybin inhibits the reaction [Staurosporine promotes the reaction [Acetaldehyde results in increased expression of BAX protein]] (PMID 35158046)
- 3-methyladenine promotes the reaction [Silybin results in decreased expression of BCL2 protein] (PMID 34053323)
- Deoxyglucose promotes the reaction [Silybin results in decreased expression of BCL2 protein] (PMID 34053323)
- dorsomorphin promotes the reaction [Silybin results in decreased expression of BCL2 protein] (PMID 34053323)
- [Silybin co-treated with Arsenic Trioxide] results in decreased expression of BCL2 mRNA (PMID 21969006)
- Silybin inhibits the reaction [Acetaldehyde results in decreased expression of BCL2 protein] (PMID 35158046)
- Silybin inhibits the reaction [Ethanol results in decreased expression of BCL2 protein] (PMID 35158046)
- Silybin inhibits the reaction [Mitomycin affects the expression of BCL2] (PMID 19834285)
- Silybin inhibits the reaction [Staurosporine promotes the reaction [Acetaldehyde results in decreased expression of BCL2 protein]] (PMID 35158046)
- benzoylcarbonyl-valyl-aspartyl-valyl-alanyl-aspartyl-fluoromethyl ketone inhibits the reaction [Silybin results in increased cleavage of BID protein] (PMID 16777994)
- Caffeine inhibits the reaction [Silybin results in increased cleavage of BID protein] (PMID 16777994)
- pifithrin inhibits the reaction [Silybin results in increased cleavage of BID protein] (PMID 16777994)
- [Silybin co-treated with Arsenic Trioxide] results in decreased expression of BIRC5 mRNA (PMID 21969006)
- Arsenic Trioxide promotes the reaction [Silybin results in decreased expression of CA9 mRNA] (PMID 21969006)
- benzoylcarbonyl-valyl-aspartyl-valyl-alanyl-aspartyl-fluoromethyl ketone inhibits the reaction [Silybin results in increased cleavage of and results in increased activity of CASP2 protein] (PMID 16777994)
- Caffeine inhibits the reaction [Silybin results in increased cleavage of and results in increased activity of CASP2 protein] (PMID 16777994)
- pifithrin inhibits the reaction [Silybin results in increased cleavage of and results in increased activity of CASP2 protein] (PMID 16777994)
- Silybin results in increased cleavage of and results in increased activity of CASP2 protein (PMID 16777994)
- 3-methyladenine promotes the reaction [Silybin results in decreased expression of and results in increased cleavage of CASP3 protein] (PMID 34053323)
- Arsenic Trioxide promotes the reaction [Silybin results in increased activity of CASP3 protein] (PMID 21969006)
- benzoylcarbonyl-valyl-aspartyl-valyl-alanyl-aspartyl-fluoromethyl ketone inhibits the reaction [Silybin results in increased cleavage of and results in increased activity of CASP3 protein] (PMID 16777994)
- Caffeine inhibits the reaction [Silybin results in increased cleavage of and results in increased activity of CASP3 protein] (PMID 16777994)
- Deoxyglucose promotes the reaction [Silybin results in decreased expression of and results in increased cleavage of CASP3 protein] (PMID 34053323)
- dorsomorphin promotes the reaction [Silybin results in decreased expression of and results in increased cleavage of CASP3 protein] (PMID 34053323)
- pifithrin inhibits the reaction [Silybin results in increased cleavage of and results in increased activity of CASP3 protein] (PMID 16777994)
- Silybin inhibits the reaction [Acetaldehyde results in increased cleavage of CASP3 protein] (PMID 35158046)
- Silybin inhibits the reaction [Ethanol results in increased cleavage of CASP3 protein] (PMID 35158046)
- Silybin promotes the reaction [Arsenic Trioxide results in increased expression of CASP3 mRNA] (PMID 21969006)
- Silybin results in decreased expression of and results in increased cleavage of CASP3 protein (PMID 34053323)
- Silybin results in increased cleavage of and results in increased activity of CASP3 protein (PMID 16777994)
- benzoylcarbonyl-valyl-aspartyl-valyl-alanyl-aspartyl-fluoromethyl ketone inhibits the reaction [Silybin results in increased cleavage of and results in increased activity of CASP8 protein] (PMID 16777994)
- pifithrin inhibits the reaction [Silybin results in increased cleavage of and results in increased activity of CASP8 protein] (PMID 16777994)
- Silybin results in increased cleavage of and results in increased activity of CASP8 protein (PMID 16777994)
- benzoylcarbonyl-valyl-aspartyl-valyl-alanyl-aspartyl-fluoromethyl ketone inhibits the reaction [Silybin results in increased cleavage of and results in increased activity of CASP9 protein] (PMID 16777994)
- Caffeine inhibits the reaction [Silybin results in increased cleavage of and results in increased activity of CASP9 protein] (PMID 16777994)
- pifithrin inhibits the reaction [Silybin results in increased cleavage of and results in increased activity of CASP9 protein] (PMID 16777994)
- Silybin results in increased cleavage of and results in increased activity of CASP9 protein (PMID 16777994)
- Silybin inhibits the reaction [Arsenic results in increased expression of CCNB1] (PMID 25868784)
- [Silybin co-treated with Arsenic] results in decreased expression of CCND1 protein (PMID 25868784)
- [Silybin co-treated with Arsenic] results in decreased expression of CCND3 protein (PMID 25868784)
- Silybin inhibits the reaction [Arsenic results in increased expression of CDK1 protein] (PMID 25868784)
- [Silybin co-treated with Arsenic] results in decreased expression of CDK2 protein (PMID 25868784)
- [Silybin co-treated with Arsenic] results in decreased expression of CDK4 protein (PMID 25868784)
- [Silybin co-treated with Arsenic] results in decreased expression of CDK6 protein (PMID 25868784)
- benzoylcarbonyl-valyl-aspartyl-valyl-alanyl-aspartyl-fluoromethyl ketone inhibits the reaction [Silybin results in increased cleavage of CDKN1A protein] (PMID 16777994)
- [Silybin co-treated with Arsenic] results in increased expression of CDKN1A protein (PMID 25868784)
- [Silybin co-treated with Arsenic] results in increased expression of CDKN1B protein (PMID 25868784)
- Caffeine inhibits the reaction [Silybin results in increased phosphorylation of CHEK2 protein] (PMID 16777994)
- [Arsenic Trioxide co-treated with Silybin] results in decreased expression of CTSB mRNA (PMID 21969006)
- Silybin analog inhibits the reaction [Mustard Gas results in increased secretion of CXCL8 protein] (PMID 23810508)
- Silybin inhibits the reaction [Lipopolysaccharides results in increased expression of CXCL8 protein] (PMID 33839235)
- Silybin inhibits the reaction [CYP3A4 protein results in increased hydroxylation of Testosterone] (PMID 15155549)
- DDIT3 affects the reaction [Silybin results in increased expression of TNFRSF10B] (PMID 19939880)
- Silybin inhibits the reaction [Acetaldehyde results in increased expression of DNM1L protein] (PMID 35158046)
- Silybin inhibits the reaction [Ethanol results in increased expression of DNM1L protein] (PMID 35158046)
- EGR1 mutant form inhibits the reaction [Silybin results in increased expression of GDF15 protein] (PMID 24440808)
- Silybin results in increased activity of [ESR1 protein binds to ESR2 protein] (PMID 16076518)
- Silybin inhibits the reaction [Acetaldehyde results in decreased expression of FTH1 mRNA] (PMID 35595033)
- Silybin inhibits the reaction [Acetaldehyde results in decreased expression of FTH1 protein] (PMID 35595033)
- Silybin inhibits the reaction [Ethanol results in decreased expression of FTH1 mRNA] (PMID 35595033)
- Silybin inhibits the reaction [Ethanol results in decreased expression of FTH1 protein] (PMID 35595033)
- GDF15 mutant form inhibits the reaction [Silybin results in increased cleavage of PARP1 protein] (PMID 24440808)
- pyrazolanthrone promotes the reaction [Silybin results in increased expression of GDF15 protein] (PMID 24440808)
- SB 203580 inhibits the reaction [Silybin results in increased expression of GDF15 protein] (PMID 24440808)
- Silybin inhibits the reaction [Acetaldehyde results in increased activity of GPT protein] (PMID 35158046)
- Silybin inhibits the reaction [Ethanol results in increased activity of and results in increased secretion of GPT protein] (PMID 35158046)
- Caffeine inhibits the reaction [Silybin results in increased phosphorylation of H2AX protein] (PMID 16777994)
- 3-methyladenine promotes the reaction [Silybin results in decreased expression of HK2 protein] (PMID 34053323)
- dorsomorphin promotes the reaction [Silybin results in decreased expression of HK2 protein] (PMID 34053323)
- Silybin inhibits the reaction [IL1B protein results in increased expression of IFNG mRNA] (PMID 28914761)
- Silybin inhibits the reaction [IL1B protein results in increased secretion of IFNG protein] (PMID 28914761)
- Silybin inhibits the reaction [Lipopolysaccharides results in increased expression of IL1A protein] (PMID 33839235)
- Silybin inhibits the reaction [IL1B protein results in increased expression of TNF mRNA] (PMID 28914761)
- Silybin inhibits the reaction [IL1B protein results in increased secretion of IL2 protein] (PMID 28914761)
- Silybin inhibits the reaction [IL1B protein results in increased secretion of TNF protein] (PMID 28914761)
- Silybin inhibits the reaction [Lipopolysaccharides results in increased expression of IL6 protein] (PMID 33839235)
- pifithrin inhibits the reaction [Silybin results in increased phosphorylation of MAPK8 protein] (PMID 16777994)
- pyrazolanthrone inhibits the reaction [Silybin results in increased phosphorylation of MAPK8 protein] (PMID 16777994)
- pifithrin inhibits the reaction [Silybin results in increased phosphorylation of MAPK9 protein] (PMID 16777994)
- pyrazolanthrone inhibits the reaction [Silybin results in increased phosphorylation of MAPK9 protein] (PMID 16777994)
- Silybin inhibits the reaction [Acetaldehyde results in decreased expression of MFN1 protein] (PMID 35158046)
- Silybin inhibits the reaction [Ethanol results in decreased expression of MFN1 protein] (PMID 35158046)
- Silybin results in increased expression of and results in increased activity of MGMT protein (PMID 16950796)
- [Arsenic Trioxide co-treated with Silybin] results in decreased expression of MMP14 mRNA (PMID 21969006)
- Arsenic Trioxide inhibits the reaction [Silybin results in increased expression of MMP14 mRNA] (PMID 21969006)
- [Arsenic Trioxide co-treated with Silybin] results in decreased activity of MMP2 protein (PMID 21969006)
- [Arsenic Trioxide co-treated with Silybin] results in decreased expression of MMP2 mRNA (PMID 21969006)
- [Silybin co-treated with Arsenic] results in decreased expression of MMP2 (PMID 25868784)
- Silybin promotes the reaction [Arsenic Trioxide results in decreased expression of MMP2 mRNA] (PMID 21969006)
- [Arsenic Trioxide co-treated with Silybin] results in decreased expression of MMP9 mRNA (PMID 21969006)
- [Silybin co-treated with Arsenic Trioxide] results in decreased activity of MMP9 protein (PMID 21969006)
- Silybin inhibits the reaction [Acetaldehyde results in increased expression of NCOA4 mRNA] (PMID 35595033)
- Silybin inhibits the reaction [Ethanol results in increased expression of NCOA4 mRNA] (PMID 35595033)
- Silybin inhibits the reaction [cyfluthrin results in decreased activity of NQO1 protein] (PMID 31330490)
- Silybin inhibits the reaction [Acetaldehyde results in decreased expression of OPA1 protein] (PMID 35158046)
- Silybin inhibits the reaction [Ethanol results in decreased expression of OPA1 protein] (PMID 35158046)
- 3-methyladenine promotes the reaction [Silybin results in increased cleavage of PARP1 protein] (PMID 34053323)
- benzyloxycarbonyl-valyl-alanyl-aspartic acid analog inhibits the reaction [Silybin results in increased cleavage of PARP1 protein] (PMID 24440808)
- Deoxyglucose promotes the reaction [Silybin results in increased cleavage of PARP1 protein] (PMID 34053323)
- dorsomorphin promotes the reaction [Silybin results in increased cleavage of PARP1 protein] (PMID 34053323)
- pifithrin inhibits the reaction [Silybin results in increased cleavage of PARP1 protein] (PMID 16777994)
- Silybin inhibits the reaction [Acetaldehyde results in increased cleavage of PARP1 protein] (PMID 35158046)
- Silybin inhibits the reaction [Ethanol results in increased cleavage of PARP1 protein] (PMID 35158046)
- Silybin inhibits the reaction [Staurosporine promotes the reaction [Acetaldehyde results in increased cleavage of PARP1 protein]] (PMID 35158046)
- Silybin results in increased cleavage of and results in increased activity of PARP1 protein (PMID 16777994)
- Silybin inhibits the reaction [Adenosine Diphosphate results in increased secretion of PF4 protein] (PMID 29439388)
- Silybin inhibits the reaction [Acetaldehyde results in decreased expression of PINK1 mRNA] (PMID 35595033)
- Silybin inhibits the reaction [Acetaldehyde results in decreased expression of PINK1 protein] (PMID 35595033)
- Silybin inhibits the reaction [Ethanol results in decreased expression of PINK1 mRNA] (PMID 35595033)
- Silybin inhibits the reaction [Ethanol results in decreased expression of PINK1 protein] (PMID 35595033)
- Arsenic Trioxide promotes the reaction [Silybin results in decreased expression of PLAU mRNA] (PMID 21969006)
- [Silybin co-treated with Arsenic Trioxide] results in decreased expression of PLAU mRNA (PMID 21969006)
- Silybin promotes the reaction [Arsenic Trioxide results in decreased expression of PLAU mRNA] (PMID 21969006)
- Silybin inhibits the reaction [Acetaldehyde results in decreased expression of PRKN mRNA] (PMID 35595033)
- Silybin inhibits the reaction [Acetaldehyde results in decreased expression of PRKN protein] (PMID 35595033)
- Silybin inhibits the reaction [Ethanol results in decreased expression of PRKN mRNA] (PMID 35595033)
- Silybin inhibits the reaction [Ethanol results in decreased expression of PRKN protein] (PMID 35595033)
- Silybin binds to and results in decreased activity of PTPN1 protein (PMID 30160205)
- Silybin inhibits the reaction [SLC16A1 protein results in increased uptake of Benzoic Acid] (PMID 17976262)
- 3-methyladenine promotes the reaction [Silybin results in decreased expression of SLC2A1 protein] (PMID 34053323)
- dorsomorphin promotes the reaction [Silybin results in decreased expression of SLC2A1 protein] (PMID 34053323)
- 3-methyladenine promotes the reaction [Silybin results in decreased expression of SLC2A4 protein] (PMID 34053323)
- dorsomorphin promotes the reaction [Silybin results in decreased expression of SLC2A4 protein] (PMID 34053323)
- fatostatin promotes the reaction [Silybin results in decreased cleavage of SREBF1 protein] (PMID 25294820)
- Silybin results in decreased cleavage of and results in increased phosphorylation of SREBF1 protein (PMID 25294820)
- SREBF1 protein results in decreased susceptibility to Silybin (PMID 25294820)
- Silybin inhibits the reaction [Acetaldehyde results in increased expression of TFRC protein] (PMID 35595033)
- Silybin inhibits the reaction [Ethanol results in increased expression of TFRC protein] (PMID 35595033)
- Caffeine inhibits the reaction [Silybin results in increased phosphorylation of TP53 protein] (PMID 16777994)
- pifithrin inhibits the reaction [Silybin results in increased phosphorylation of TP53 protein] (PMID 16777994)
- Silybin inhibits the reaction [Mitomycin results in increased expression of TP53] (PMID 19834285)
- Silybin inhibits the reaction [UGT1A1 protein results in increased glucuronidation of 7-hydroxy-4-trifluoromethylcoumarin] (PMID 15155549)
- Silybin inhibits the reaction [UGT1A6 protein results in increased glucuronidation of 7-hydroxy-4-trifluoromethylcoumarin] (PMID 15155549)
- Silybin inhibits the reaction [UGT1A9 protein results in increased glucuronidation of 7-hydroxy-4-trifluoromethylcoumarin] (PMID 15155549)
- Silybin inhibits the reaction [UGT2B15 protein results in increased glucuronidation of 7-hydroxy-4-trifluoromethylcoumarin] (PMID 15155549)
- Silybin inhibits the reaction [UGT2B7 protein results in increased glucuronidation of 7-hydroxy-4-trifluoromethylcoumarin] (PMID 15155549)
- Silybin promotes the reaction [Lipids deficiency inhibits the reaction [Oxygen deficiency results in increased expression of VEGFA protein]] (PMID 26087400)
- Silybin promotes the reaction [Lipids deficiency results in decreased expression of VEGFA protein] (PMID 26087400)
- [Silybin co-treated with Arsenic] results in decreased expression of VIM (PMID 25868784)

Effects on cell and tissue processes:
- Silybin inhibits the reaction [Acetaldehyde results in decreased aldehyde dehydrogenase [NAD(P)+] activity], in Hep G2 Cells (PMID 35158046)
- Silybin inhibits the reaction [Acetaldehyde results in decreased aldehyde dehydrogenase [NAD(P)+] activity], in Liver, Cell Line, Tumor (PMID 35158046)
- Silybin inhibits the reaction [Ethanol results in decreased aldehyde dehydrogenase [NAD(P)+] activity], in Hep G2 Cells (PMID 35158046)
- Silybin inhibits the reaction [Ethanol results in decreased aldehyde dehydrogenase [NAD(P)+] activity], in Liver, Cell Line, Tumor (PMID 35158046)
- Arsenic Trioxide promotes the reaction [Silybin results in increased apoptotic process], in Cell Line, Tumor (PMID 21969006)
- benzyloxycarbonyl-valyl-alanyl-aspartic acid analog inhibits the reaction [Silybin results in increased apoptotic process], in HT29 Cells (PMID 24440808)
- Silybin analog promotes the reaction [Mustard Gas results in increased apoptotic process], in Keratinocytes, Cell Line, Transformed (PMID 23810508)
- Silybin inhibits the reaction [Acetaldehyde results in increased apoptotic process], in Hep G2 Cells (PMID 35158046)
- Silybin inhibits the reaction [Acetaldehyde results in increased apoptotic process], in Liver, Cell Line, Tumor (PMID 35158046)
- Silybin inhibits the reaction [Ethanol results in increased apoptotic process], in Hep G2 Cells (PMID 35158046)
- Silybin inhibits the reaction [Ethanol results in increased apoptotic process], in Liver, Cell Line, Tumor (PMID 35158046)
- Silybin inhibits the reaction [Mitomycin results in increased apoptotic process], in Cell Line, Tumor (PMID 19834285)
- Silybin inhibits the reaction [Staurosporine promotes the reaction [Acetaldehyde results in increased apoptotic process]], in Hep G2 Cells (PMID 35158046)
- Silybin inhibits the reaction [Staurosporine promotes the reaction [Acetaldehyde results in increased apoptotic process]], in Liver, Cell Line, Tumor (PMID 35158046)
- Silybin inhibits the reaction [Staurosporine promotes the reaction [Ethanol results in increased apoptotic process]], in Hep G2 Cells (PMID 35158046)
- Silybin inhibits the reaction [Staurosporine promotes the reaction [Ethanol results in increased apoptotic process]], in Liver, Cell Line, Tumor (PMID 35158046)
- Silybin results in increased apoptotic process, in Cell Line, Tumor (PMID 21969006)
- Silybin results in increased apoptotic process, in HT29 Cells (PMID 24440808)
- Silybin results in increased apoptotic process, in Hep G2 Cells (PMID 34053323)
- Silybin results in increased apoptotic process, in Hepatocytes, Cell Line, Tumor (PMID 34053323)
- Silybin inhibits the reaction [[Acetaldehyde affects ATP metabolic process] which results in decreased abundance of Adenosine Triphosphate], in Hep G2 Cells (PMID 35158046)
- Silybin inhibits the reaction [[Acetaldehyde affects ATP metabolic process] which results in decreased abundance of Adenosine Triphosphate], in Liver, Cell Line, Tumor (PMID 35158046)
- Silybin inhibits the reaction [[Ethanol affects ATP metabolic process] which results in decreased abundance of Adenosine Triphosphate], in Hep G2 Cells (PMID 35158046)
- Silybin inhibits the reaction [[Ethanol affects ATP metabolic process] which results in decreased abundance of Adenosine Triphosphate], in Liver, Cell Line, Tumor (PMID 35158046)
- [Silybin co-treated with sodium arsenite] results in increased cell death, in Keratinocytes, Cell Line, Transformed (PMID 29049844)
- [Silybin results in increased susceptibility to Arsenic Trioxide] which results in increased cell death, in Brain, Neuroglia, Cell Line, Tumor (PMID 28458011)
- Silybin affects the reaction [sodium arsenite affects cell growth], in Keratinocytes, Cell Line, Transformed (PMID 29049844)
- Silybin results in decreased cell growth, in Keratinocytes, Cell Line, Transformed (PMID 29049844)
- Arsenic Trioxide promotes the reaction [Silybin results in decreased cell population proliferation], in Cell Line, Tumor (PMID 21969006)
